Relations of Homo sapiens FAM187B in Comparative Toxicogenomics Database, through Pathway Commons

FAM187B is affected by benzo[a]pyrene [PMID 27901495]; bis(2-ethylhexyl) phthalate [PMID 28085963, 31163220]; tebuconazole [PMID 30458266]; valproic acid [PMID 29154799].